OR6C3 (olfactory receptor, family 6, subfamily C, member 3)
Signalling relations curated in SPIKE. Organism: Homo sapiens.

- Member of: Olfactory receptors-F6 (family)